EC 5.1.3.21: maltose epimerase

Reaction catalysed:
- alpha-maltose = beta-maltose
Comments:
- The enzyme catalyzes the interconversion of alpha and beta anomers of maltose more effectively than those of disaccharides such as lactose and cellobiose.
Class: Isomerases (EC 5.-.-.-) > Racemases and epimerases (EC 5.1.-.-) > Acting on carbohydrates and derivatives (EC 5.1.3.-)
Rhea reactions: alpha-maltose = beta-maltose (RHEA:21228)
Pathways recorded on its proteins:
- Carbohydrate metabolism; hexose metabolism (1)

Swiss-Prot proteins (1 in 1 organisms):
- Levilactobacillus brevis (strain ATCC 367 / BCRC 12310 / CIP 105137 / JCM 1170 / LMG 11437 / NCIMB 947 / NCTC 947) (Lactobacillus brevis): LVIS_1908 (Q03PA4)
